Pathway: L-histidine biosynthesis
Organism: Cereibacter sphaeroides (strain ATCC 17029 / ATH 2.4.9) (Rhodobacter sphaeroides)

Class: Amino-acid biosynthesis

Sub-pathway: L-histidine from 5-phospho-alpha-D-ribose 1-diphosphate
Step 2 of 9: Phosphoribosyl-ATP pyrophosphatase, gene hisE (Rsph17029_0916), UniProt A3PI61, EC 3.6.1.31
  1-(5-phospho-beta-D-ribosyl)-ATP + H2O = 1-(5-phospho-beta-D-ribosyl)-5'-AMP + diphosphate + H(+) [RHEA:22828]
  Location: Cytoplasm
  Evidence for the pathway: by sequence model
Step 3 of 9: Phosphoribosyl-AMP cyclohydrolase, gene hisI (Rsph17029_1284), UniProt A3PJ78, EC 3.5.4.19
  1-(5-phospho-beta-D-ribosyl)-5'-AMP + H2O = 1-(5-phospho-beta-D-ribosyl)-5-[(5-phospho-beta-D-ribosylamino)methylideneamino]imidazole-4-carboxamide [RHEA:20049]
  Cofactors: Mg(2+), Zn(2+)
  Location: Cytoplasm
  Function: Catalyzes the hydrolysis of the adenine ring of phosphoribosyl-AMP.
  Evidence for the pathway: by sequence model
Step 4 of 9: 1-(5-phosphoribosyl)-5-[(5-phosphoribosylamino)methylideneamino] imidazole-4-carboxamide isomerase, gene hisA (Rsph17029_0918), UniProt A3PI63, EC 5.3.1.16
  1-(5-phospho-beta-D-ribosyl)-5-[(5-phospho-beta-D-ribosylamino)methylideneamino]imidazole-4-carboxamide = 5-[(5-phospho-1-deoxy-D-ribulos-1-ylimino)methylamino]-1-(5-phospho-beta-D-ribosyl)imidazole-4-carboxamide [RHEA:15469]
  Location: Cytoplasm
  Evidence for the pathway: by sequence model
Step 5 of 9: Imidazole glycerol phosphate synthase subunit HisF, gene hisF (Rsph17029_0917), UniProt A3PI62, EC 4.3.2.10
  5-[(5-phospho-1-deoxy-D-ribulos-1-ylimino)methylamino]-1-(5-phospho-beta-D-ribosyl)imidazole-4-carboxamide + L-glutamine = D-erythro-1-(imidazol-4-yl)glycerol 3-phosphate + 5-amino-1-(5-phospho-beta-D-ribosyl)imidazole-4-carboxamide + L-glutamate + H(+) [RHEA:24793]
  Location: Cytoplasm
  Function: IGPS catalyzes the conversion of PRFAR and glutamine to IGP, AICAR and glutamate. The HisF subunit catalyzes the cyclization activity that produces IGP and AICAR from PRFAR using the ammonia provided by the HisH subunit.
  Evidence for the pathway: by sequence model
Step 6 of 9: Imidazoleglycerol-phosphate dehydratase, gene hisB (Rsph17029_0921), UniProt A3PI66, EC 4.2.1.19
  D-erythro-1-(imidazol-4-yl)glycerol 3-phosphate = 3-(imidazol-4-yl)-2-oxopropyl phosphate + H2O [RHEA:11040]
  Location: Cytoplasm
  Evidence for the pathway: by sequence model
Step 7 of 9: Histidinol-phosphate aminotransferase, gene hisC (Rsph17029_0959), UniProt A3PIA4, EC 2.6.1.9
  L-histidinol phosphate + 2-oxoglutarate = 3-(imidazol-4-yl)-2-oxopropyl phosphate + L-glutamate [RHEA:23744]
  Cofactors: pyridoxal 5'-phosphate
  Evidence for the pathway: by sequence model
